A drug

## Properties
* Formula: C6548H10104N1728O2054S44
* Exact mass: 147216.7018
* Mol weight: 147307.57
* Type: Peptide Monoclonal antibody
* Sequence: (Heavy chain) QGQLVQSGAE VKKPGASVKV SCKASGYTFT DYEMHWVRQA PIHGLEWIGV IESETGGTAY NQKFKGRVTI TADKSTSTAY MELSSLRSED TAVYYCAREG ITTVATTYYW YFDVWGQGTT VTVSSASTKG PSVFPLAPCS RSTSESTAAL GCLVKDYFPE PVTVSWNSGA LTSGVHTFPA VLQSSGLYSL SSVVTVPSSS LGTKTYTCNV DHKPSNTKVD KRVESKYGPP CPPCPAPEFL GGPSVFLFPP KPKDTLMISR TPEVTCVVVD VSQEDPEVQF NWYVDGVEVH NAKTKPREEQ FNSTYRVVSV LTVLHQDWLN GKEYKCKVSN KGLPSSIEKT ISKAKGQPRE PQVYTLPPSQ EEMTKNQVSL TCLVKGFYPS DIAVEWESNG QPENNYKTTP PVLDSDGSFF LYSRLTVDKS RWQEGNVFSC SVMHEALHNH YTQKSLSLSL GK (Light chain) DVVMTQSPLS LPVTLGQPAS ISCRSSQSIV HSNGNTYLEW YLQKPGQSPQ LLIYKVSNRF SGVPDRFSGS GSGTDFTLKI SRVEAEDVGV YYCFQGSHVP LTFGQGTKLE IKRTVAAPSV FIFPPSDEQL KSGTASVVCL LNNFYPREAK VQWKVDNALQ SGNSQESVTE QDSKDSTYSL SSTLTLSKAD YEKHKVYACE VTHQGLSSPV TKSFNRGEC (Disulfide brige: H22-H96, H139-L219, H152-H208, H231-H'231, H234-H'234, H266-H326, H372-H430, H'22-H'96, H'139-L'219, H'152-H'208, H'266-H'326, H'372-H'430, L23-L93, L139-L199, L'23-L'93, L'139-L'199)

## Efficacy
* Antineoplastic

## Diseases
* Nasopharyngeal carcinoma

## Targets
* PDCD1 (PD1, CD279)

## Pathways of the targets
* Cell adhesion molecule (CAM) interaction (hsa04514)
* T cell receptor signaling pathway (hsa04660)
* PD-L1 expression and PD-1 checkpoint pathway in cancer (hsa05235)

## Class
* Antineoplastic
* DG02938  Immune checkpoint inhibitor

Name of this drug: Toripalimab (USAN/INN)
KEGG drug D12202
Also called: Toripalimab-tpzi; Loqtorzi (TN)

## Classification
* Anatomical Therapeutic Chemical (ATC) classification > L ANTINEOPLASTIC AND IMMUNOMODULATING AGENTS > L01 ANTINEOPLASTIC AGENTS > L01F MONOCLONAL ANTIBODIES AND ANTIBODY DRUG CONJUGATES > L01FF PD-1/PD-L1 (Programmed cell death protein 1/death ligand 1) inhibitors > L01FF13 Toripalimab
* USP drug classification > Antineoplastics > Monoclonal Antibody/Antibody-Drug Conjugate > Anti-PD1/PDL1 Antibodies > Toripalimab
* Drug groups > Antineoplastic > DG02938  Immune checkpoint inhibitor
* Drug classes > Antineoplastic > DG02938  Immune checkpoint inhibitor
* Target-based classification of drugs > Cell surface molecules and ligands > Other cell surface molecules > Immune checkpoints > PDCD1 (PD1, CD279)
* New drug approvals in the USA [br08319.html] > New molecular entities and new therapeutic biological products
* New drug approvals in Europe [br08329.html] > European public assessment reports (EPAR) authorised medicine
* New drug approvals in the USA, Europe and Japan [br08328.html] > Approval dates by FDA, EMA and PMDA

## Comment
* ATC code: L01FF13
* Product: D12202<US>

## Cross-references
* CAS: 1924598-82-2
* PubChem: 497620615
